Olfr904 (MGI:MGI:3030738)
GO-CAM causal activity model. Organism: Mus musculus.

Annotated activities:
- Or8b1b acts causally upstream of or within G protein-coupled receptor signaling pathway [PMID 14611657]
- Or8b1b acts causally upstream of or within sensory perception of smell [PMID 14611657]
- Or8b1b has olfactory receptor activity [PMID 14611657]
Other statements:
- Or8b1b (located in membrane) [PMID 14611657]